Source: MiMeDB, the Microbial Metabolites Database

Reactions (main precursor => main product)
L-Glutamine => Ammonium; enzyme: Probable chemoreceptor glutamine deamidase CheD; found in 399 microbes, among them Methanococcus maripaludis, Methanococcus vannielii, Halobacterium salinarum, Archaeoglobus fulgidus, Pyrococcus horikoshii, Methanococcoides burtonii, Methanospirillum hungatei, Natronomonas pharaonis, Methanosarcina barkeri, Thermococcus kodakarensis, Haloarcula marismortui, Methanosarcina mazei, Methanosarcina acetivorans, Pyrococcus abyssi, pseudotuberculosis, Clostridium novyi, Borrelia turicatae, Nocardioides sp. JS614, Burkholderia mallei, Halorhodospira halophila, Burkholderia pseudomallei, Rhodobacter sphaeroides, Herminiimonas arsenicoxydans, thermodenitrificans, Desulfotomaculum reducens, Burkholderia vietnamiensis, Vibrio cholerae, Acidiphilium cryptum, Clostridium botulinum, Clostridium kluyveri, Janthinobacterium sp. Marseille, Sinorhizobium medicae, amyloliquefaciens, Bordetella petrii, Lachnoclostridium phytofermentans, Xanthomonas campestris, Caulobacter sp. K31, Burkholderia cenocepacia, Stenotrophomonas maltophilia, Nostoc punctiforme, Ralstonia pickettii, Geobacter lovleyi, Rhizobium etli, Rhizobium leguminosarum, Borreliella burgdorferi, Desulfitobacterium hafniense, Caulobacter crescentus, Agrobacterium tumefaciens, Laribacter hongkongensis, Pseudomonas fluorescens, Rhizobium sp. NGR234, Desulfovibrio salexigens, asymbiotica, Pseudomonas putida, Treponema pallidum, Pseudomonas aeruginosa, Salmonella enterica, Escherichia coli, Bacillus subtilis, Bdellovibrio bacteriovorus, Desulfovibrio vulgaris, Geobacter sulfurreducens, Leptospira interrogans serovar Copenhageni str. Fiocruz L1-130, Rhodopseudomonas palustris, Treponema denticola, Rhodospirillum centenum, Candidatus Solibacter usitatus, Shewanella frigidimarina, Alkalilimnicola ehrlichii, Nitrosomonas eutropha, Maricaulis maris, Syntrophomonas wolfei, Shewanella sp. MR-4, Shewanella sp. MR-7, Borrelia afzelii, Trichodesmium erythraeum, Shewanella denitrificans, Burkholderia xenovorans, Pseudoalteromonas atlantica, Roseobacter denitrificans, Yersinia pestis, Myxococcus xanthus, Ruegeria sp. TM1040, Methylobacillus flagellatus, Candidatus Koribacter versatilis, Cupriavidus metallidurans, Lawsonia intracellularis, Nitrobacter hamburgensis, Chromohalobacter salexigens, Saccharophagus degradans, Rhodoferax ferrireducens; source RHEA
L-Glutamine => Ammonium; enzyme: Protein-glutamine deamidase Cif; found in 4 microbes, among them pseudotuberculosis, Escherichia coli, Burkholderia pseudomallei, Photorhabdus luminescens; source RHEA

Reaction type: Deamidation